Pathway figure: Speculative model of theta-mediated end joining (TMEJ)/Polθ activity as back-up repair of DSB in homologous recombination (HR) deficient cells
Paper: Translesion Synthesis or Repair by Specialized DNA Polymerases Limits Excessive Genomic Instability upon Replication Stress. Domenico Maiorano, et al. Int J Mol Sci. 2021 Apr;22(8):3924. PMC8069355, F3
Automatic matches of the figure's words to Homo sapiens gene names (unchecked): RAD51, POLE, BRCA1

Caption: Speculative model of theta-mediated end joining (TMEJ)/Polθ activity as back-up repair of DSB in homologous recombination (HR) deficient cells. DSBs occurring at stalled/collapsed replication forks in S/G2 phases of the cell cycle can be resected leading to short segments of ssDNA which are quickly coated by RPA and can be exchanged for RAD51 when long end-resection occurs, then promoting strand invasion and copying from the sister chromatid in a proficient BRCA-dependent HR pathway. When HR is defective (BRCA mutated genes), or when alternative repair is preferred (choice poorly understood), TMEJ can act as a back-up repair pathway, involving the critical role of Polθ. Polθ-helicase can displace either RPA or RAD51, and Polθ polymerase promotes the synapsis of the opposing ends and performs a bidirectional scanning initiated from the 3′ termini to identify internal microhomologies which can be annealed, thus generating 3′ flaps. Polθ and/or FEN1 can remove the 3′ flaps, and Polθ can start the repair DNA synthesis with poor processivity and frequent aborted synthesis, resulting in a high rate of mutations.
